4-aminoimidazole + 2 H2O + H(+) = N-formimidoylglycine + NH4(+)
Rhea reaction RHEA:33259

Left side:
- 4-aminoimidazole: CHEBI:16607; formula C3H5N3, charge 0; SMILES Nc1c[nH]cn1
- H(+) [hydron]: CHEBI:15378; formula H, charge 1; SMILES [H+]
- 2 x H2O [water]: CHEBI:15377; formula H2O, charge 0; SMILES O
Right side:
- N-formimidoylglycine [N-formimidoylglycine zwitterion]: CHEBI:58479; formula C3H6N2O2, charge 0; SMILES [NH2+]=CNCC(=O)[O-]
- NH4(+) [ammonium]: CHEBI:28938; formula H4N, charge 1; SMILES [NH4+]
Reaction SMILES (left to right): NC1=CNC=N1.[H]O[H].[H]O[H].[H+]>>[NH2+]=CNCC(=O)[O-].[H][N+]([H])([H])[H]
Status: approved, chemically balanced.
Comment: Multi-step reaction: RHEA:22348 + RHEA:24935

Literature: PMID:13367024, PMID:786256, PMID:8376322
